Malonyl-CoA decarboxylase deficiency
KEGG disease H01283
Category: Inherited metabolic disorder

Malonyl-CoA decarboxylase deficiency is a rare autosomal recessive disease characterized by developmental delay, seizure, hypoglycemia, cardiomyopathy and malonic aciduria. Malonyl-CoA decarboxylase (MCD) is an enzyme involved in the metabolism of fatty acids synthesis and is important in muscle and brain metabolism. Mutations in MLYCD gene that encodes MCD, result in a deficiency of MCD activity.

## Genes
- MLYCD (malonyl-CoA decarboxylase)

## Pathways
- beta-Alanine metabolism (hsa00410)
- Propanoate metabolism (hsa00640)
- Peroxisome (hsa04146)
- AMPK signaling pathway (hsa04152)

## Classification
- Human diseases in ICD-11 classification > 05 Endocrine, nutritional or metabolic diseases > Metabolic disorders > Inborn errors of metabolism > 5C50  Inborn errors of amino acid or other organic acid metabolism

## Cross-references
- ICD-11: 5C50.E1
- MeSH: C535702
- OMIM: 248360

## References
- FitzPatrick DR et al. The molecular basis of malonyl-CoA decarboxylase deficiency. Am J Hum Genet 65:318-26 (1999) doi:10.1086/302492
- Surendran S et al. Malonyl CoA decarboxylase deficiency: C to T transition in intron 2 of the MCD gene. J Neurosci Res 65:591-4 (2001) doi:10.1002/jnr.1189
